Monotropein
KEGG compound C09788

[Properties]
Formula: C16H22O11
Exact mass: 390.1162
Mol weight: 390.34

[Classification]
Lipids > PR  Prenol lipids > PR01 Isoprenoids > PR0102 C10 isoprenoids (monoterpenes) > PR010207 Iridoid, 10-alkyliridoid and secoiridoid monoterpenoids
Phytochemical compounds > Terpenoids > Monoterpenoids (C10) > Iridoids
Glycosides > O-glycosides > Iridoid glycosides

[Cross-references]
CAS: 5945-50-6
PubChem: 11976
LIPIDMAPS: LMPR0102070012
KNApSAcK: C00003089
NIKKAJI: J8.311I
